MNXR136674: 2',3'-Cyclic UMP transport in via proton symport

Reaction: PMF [side 1] + 2',3'-cyclophospho-UMP [side 1] = PMF [side 2] + 2',3'-cyclophospho-UMP [side 2]
Mass and charge balanced. Transport between compartments.

The same reaction in each source database:
- ModelSEED rxn11402 (2',3'-Cyclic UMP transport in via proton symport): H+ [outside] + 2',3'-Cyclic UMP [outside] = H+ [inside] + 2',3'-Cyclic UMP [inside]
